# Pegnivacogin (USAN)
KEGG drug D10484

Properties:
* Formula: C327H422F11N114O213P31 (C2H4O)n

Efficacy:
* Anticoagulant

Targets:
* F9

Pathways of the targets:
* Complement and coagulation cascades (hsa04610)

Classification:
* Target-based classification of drugs > Enzymes > Hydrolases (EC3) > Serine peptidases > F9

Comment:
* RNA aptamer
* Chemical structure group: DG01399

Cross-references:
* CAS: 959716-28-0
* PubChem: 172232577
